Organism: Escherichia coli K-12 MG1655
Source: RegulonDB 14.5
Regulator type: small RNA
Targets: 3 genes (3 activated, 0 repressed, 0 both)
Sequences: binding site in capitals, flanks in lower case

Regulated transcription units and genes:
- gadEF: gadE, DNA-binding transcriptional activator GadE; gadF, small regulatory RNA GadF
    activator, site caatgcgttaAAAGAAAGCTGGCAATCCAATTGCCAGCTTAAGTCGAAACAAGGAGACTCGATATTTAAATCGGATTAcattttaact at -346.5 from the first gene; weak evidence (inferred from expression pattern). PMID 24600026
- cfa: cfa, cyclopropane fatty acyl phospholipid synthase
    activator, site tctgttctacGTCGGATTAtagactcgcg at -100.0 from the first gene; strong evidence (inferred from expression pattern; site mutation; inferred from physical interaction). PMID 31308070

Regulon: ArrS regulon
Encoded by: arrS
Also called: 6H57; ArrS
